Formaldehyde degradation in Talaromyces marneffei (strain ATCC 18224 / CBS 334.59 / QM 7333) (Penicillium marneffei)

Class: One-carbon metabolism

Sub-pathway: formate from formaldehyde (glutathione route)
Step 1 of 3: Putative glutathione-dependent formaldehyde-activating enzyme, gene PMAA_051990, UniProt B6QNA1, EC 4.4.1.22
  S-(hydroxymethyl)glutathione = glutathione + formaldehyde [RHEA:22488]
  Cofactors: Zn(2+)
  Function: Catalyzes the condensation of formaldehyde and glutathione to S-hydroxymethylglutathione.
  Evidence for the pathway: by sequence model
